# arginine/ornithine transport protein AotM (aotM, PA0890)

Organism: Pseudomonas aeruginosa PAO1
Location: Cytoplasmic Membrane
General function: L-arginine transport, ornithine transport, transport, L-arginine import into cell, L-ornithine import into cell
Specific function: transporter activity

## Gene Ontology
Component: membrane; integral component of membrane
Function: transporter activity
Process: L-arginine transport; ornithine transport; transport; L-arginine import into cell; L-ornithine import into cell